Popliteal pterygium syndrome (PPS)
KEGG disease H00611
Category: Congenital malformation

Popliteal pterygium syndrome (PPS) is an autosomal dominant orofacial cleft syndrome caused by IRF6 mutations. Clinical manifestations of PPS include cleft lip and/or palate in association with webcausing popliteal connective tissue, syndactyly, and genital abnormalities.

[Genes]
* IRF6 (interferon regulatory factor 6)

[Classification]
* Human diseases in ICD-11 classification > 20 Developmental anomalies > Multiple developmental anomalies or syndromes > LD2F  Syndromes with multiple structural anomalies, without predominant body system involvement

[Comment]
* Isolated orofacial clefts are described in H00516.

[Cross-references]
* ICD-11: LD2F.1Y
* MeSH: C562509
* OMIM: 119500

[References]
* Matsuzawa N et al. Two missense mutations of the IRF6 gene in two Japanese families with popliteal pterygium syndrome. Am J Med Genet A 152A:2262-7 (2010) doi:10.1002/ajmg.a.33338
* Durda KM et al. IRF6-Related Disorders GeneReviews (1993)
